microRNA: mmu-miR-468-3p
Species: Mus musculus
Database: miRTarBase
Content: experimentally tested microRNA to target interactions; genes are those of the organism named

Repressed targets with strong evidence (1):
- Hells (helicase, lymphoid specific): Luciferase reporter assay, Microarray, qRT-PCR, Western blot (site GGGATTTGGACTTCAGTTATG, GGGATTTGGACTGAGAGGGGA); PMID 19959559

Weak evidence from HITS-CLIP, PMID 21258322 (2):
Il10rb, Slc35d2

Weak evidence from HITS-CLIP, PMID 23142080 (1):
Tapt1

Weak evidence from HITS-CLIP, PMID 25083871 (5):
- Ehbp1 (EH domain binding protein 1)
- Rai1 (retinoic acid induced 1)
- Utp6 (UTP6 small subunit processome component)
- Xiap (X-linked inhibitor of apoptosis)
- Zfp128 (zinc finger protein 128)
